Targeting BRCA and DNA Damage Repair Genes in GI Cancers: Pathophysiology and Clinical Perspectives
Targeting BRCA and DNA Damage Repair Genes in GI Cancers: Pathophysiology and Clinical Perspectives. Kai Zimmer, et al. Front Oncol. 2021;11:662055. PMC8542868, F1

DNA damage repair pathways and drug targets. (A) Several internal and external stressors such as ionizing radiation, replication stress, ROS, or chemical stress can lead to DNA double-strand breaks (DNA DSBs). Depending on cell cycle progression and the availability of a template strand, either the nonhomologous end joining (NHEJ) or the homologous recombination repair (HRR) pathway are the mechanism of choice for DNA repair. In the NHEJ pathway, DNA damage is recognized by the “DNA-dependent protein kinase” (DNA-PK), a nuclear serine/threonine protein kinase complex, composed of a large catalytic subunit named DNA-PKcs and a heterodimer of Ku proteins (Ku70/80). Then, the nuclease Artemis is activated and cleaves 5′- and 3′-DNA overhangs. In HRR, which only occurs in the S and the G2 phase of the cell cycle, a protein complex termed MRN (which is composed of MRE11, Rad50, and Nbs1) recognizes DNA DSBs. After its activation by phosphorylation, the ATM kinase works as a master effector protein for HRR by activating several downstream effectors such as the CHK1 or the CHK2 kinase or the BRCA1 protein, having effects on cell cycle progression via p53 control or CDK1 inhibition. Stalled replication forks lead to an arrest of DNA replication and such replication stress could lead to DNA DSBs. To prevent this and to stop cell cycle progression, the ATR protein kinase is recruited and binds to its partner protein ATRIP. Cell cycle regulation and repair mechanisms are then controlled via CHK1 activation. Repair of DNA single-strand breaks (SSBs) is initiated by PARP enzymes. (B) In HRR, the MRE protein acts as a nuclease and resects the broken DNA ends, which results in the overhanging of single-stranded 3′-ends. Protection from further resection or modification of ssDNA is reached by the binding of the RPA protein. RAD51 is essential for HRR, as it facilitates DNA unwinding, stretching, and invasion into the template strand. To prevent its early polymerization on DNA, RAD51 proteins are kept inactive by binding to BRCA2, which is recruited to the broken DNA in a complex with BRCA1 and the linker protein PALB2 after detection of DNA damage. The RAD51-DNA filament is then capable of invading the template strand. (C) The RAD51-DNA filament invades the template strand and searches for extended homologous regions, which are then stabilized by base pairing. RAD51 disassembles and leaves a heteroduplex of the defective DNA strand and the template strand. The invading strand is extended by a DNA polymerase, and after elongation, the newly synthesized strand segment is displaced and finally ligated with its original strand endings. This figure was created using the BioRender.com online tool.

Possible Homo sapiens genes, matched automatically to the figure's text: RAD50, ATM, BRCA1, ATR, MRE11, RAD51
